Pathway: L-valine biosynthesis
Organism: Caulobacter vibrioides (strain ATCC 19089 / CIP 103742 / CB 15) (Caulobacter crescentus)

Class: Amino-acid biosynthesis

Sub-pathway: L-valine from pyruvate
Step 2 of 4: Ketol-acid reductoisomerase (NADP(+)), gene ilvC (CC_2120), UniProt Q9A6H4, EC 1.1.1.86
  (2R)-2,3-dihydroxy-3-methylbutanoate + NADP(+) = (2S)-2-acetolactate + NADPH + H(+) [RHEA:22068]
  (2R,3R)-2,3-dihydroxy-3-methylpentanoate + NADP(+) = (S)-2-ethyl-2-hydroxy-3-oxobutanoate + NADPH + H(+) [RHEA:13493]
  Cofactors: Mg(2+)
  Evidence for the pathway: by sequence model
Step 3 of 4: Dihydroxy-acid dehydratase, gene ilvD (CC_3044), UniProt P55186, EC 4.2.1.9
  (2R)-2,3-dihydroxy-3-methylbutanoate => 3-methyl-2-oxobutanoate + H2O [RHEA:24809]
  (2R,3R)-2,3-dihydroxy-3-methylpentanoate => (S)-3-methyl-2-oxopentanoate + H2O [RHEA:27694]
  Cofactors: [2Fe-2S] cluster, Mg(2+)
  Function: Functions in the biosynthesis of branched-chain amino acids. Catalyzes the dehydration of (2R,3R)-2,3-dihydroxy-3-methylpentanoate (2,3-dihydroxy-3-methylvalerate) into 2-oxo-3-methylpentanoate (2-oxo-3-methylvalerate) and of (2R)-2,3-dihydroxy-3-methylbutanoate (2,3-dihydroxyisovalerate) into 2-oxo-3-methylbutanoate (2-oxoisovalerate), the penultimate precursor to L-isoleucine and L-valine, respectively.
  Evidence for the pathway: by sequence model
